PTCD3: innate immunity interactions
Curated in InnateDB. Organism: Homo sapiens.

SUZ12 physically associates with PTCD3 (physical association). anti bait coimmunoprecipitation, epithelial cell, prostate gland, PMID 24457600